Ornithine carbamoyltransferase (gene ARGF, UniProt O86404, HMDBP12569); also called OTCase

Organism: Neisseria perflava
EC: 2.1.3.3
Specific function: Reversibly catalyzes the transfer of the carbamoyl group from carbamoyl phosphate (CP) to the N(epsilon) atom of ornithine (ORN) to produce L-citrulline.
Domains: OTCace (PF00185), OTCace_N (PF02729)

Associated metabolites
Carbamoyl

Pathways
L-arginine biosynthesis

Gene Ontology
Biological process: arginine biosynthetic process
Cellular component: cytoplasm
Molecular function: amino acid binding; ornithine carbamoyltransferase activity

References
PMID 10368955